Rab2a (MGI:MGI:1928750)
Organism: Mus musculus
Type: Gene Ontology causal activity model

Annotated activities:
- Rab2a acts causally upstream of or within intracellular protein transport [author statement supported by traceable reference: PMID 11042173]
Other statements:
- Rab2a (located in Golgi apparatus) [direct assay: PMID 11042173]